MNXR122130: reaction in the MetaNetX namespace

Reaction: 24-hydroxy-beta-amyrin (MNXM1371720) + a reduced flavin (MNXM728238) + O2 (MNXM735438) = an oxidized flavin (MNXM729100) + soyasapogenol B (MNXM731989) + H2O (WATER)
Not balanced or not checked.
EC numbers: 1.14.14.M31

The same reaction in each source database:
- MetaCyc RXN-8085: 24-hydroxy-beta-amyrin + a reduced [NADPH-hemoprotein reductase] + dioxygen => soyasapogenol B + an oxidized [NADPH-hemoprotein reductase] + H2O
